5-Dehydroepisterol <=> 24-Methylenecholesterol
KEGG reaction R07492

## Equation
5-Dehydroepisterol <=> 24-Methylenecholesterol

## Compounds
- 5-Dehydroepisterol (C15780, C28H44O)
- 24-Methylenecholesterol (C15781, C28H46O)

## Substrate-product pairs
- 5-Dehydroepisterol / 24-Methylenecholesterol (RC00138)

## Pathways
- Steroid biosynthesis (map00100)
- Metabolic pathways (map01100)
- Biosynthesis of secondary metabolites (map01110)

## Modules
- Phytosterol biosynthesis, squalene 2,3-epoxide => campesterol/sitosterol (M00917)

## Enzymes
- 7-dehydrocholesterol reductase (EC 1.3.1.21)

## Orthologs
- 7-dehydrocholesterol reductase (DHCR7, K00213): human DHCR7; Arabidopsis DWF5
